MNXR110658: R06933

Reaction: 2-Hydroxy-7-hydroxymethylchromene-2-carboxylate = 2-Hydroxy-4-hydroxymethylbenzalpyruvate
Mass and charge balanced.
Compounds:
- 2-Hydroxy-7-hydroxymethylchromene-2-carboxylate (MNXM35136; keggC:C14106), C11H10O5, charge 0, SMILES O=C(O)C1(O)C=CC2=CC=C(CO)C=C2O1
- 2-Hydroxy-4-hydroxymethylbenzalpyruvate (MNXM739342; keggC:C14107), C11H10O5, charge 0, SMILES O=C(O)C(=O)/C=C/C1=CC=C(CO)C=C1O
EC numbers: 5.3.99.-

The same reaction in each source database:
- KEGG R06933: 2-Hydroxy-7-hydroxymethylchromene-2-carboxylate <=> 2-Hydroxy-4-hydroxymethylbenzalpyruvate
- ModelSEED rxn04742 (R06933): 2-Hydroxy-7-hydroxymethylchromene-2-carboxylate = 2-Hydroxy-4-hydroxymethylbenzalpyruvate
